Compound: Oxidized dinoflagellate luciferin
KEGG compound C19705

## Properties
Formula: C33H38N4O7
Exact mass: 602.2741
Mol weight: 602.68

## Reactions
Dinoflagellate luciferin + Oxygen <=> Oxidized dinoflagellate luciferin + H2O + hn (R09571, EC 1.13.12.18)

## Cross-references
PubChem: 135626173
